EC 2.7.4.24, diphosphoinositol-pentakisphosphate kinase (SABIO-RK enzyme)
Other names: ATP:1D-myo-inositol-5-diphosphate-pentakisphosphate phosphotransferase; PP-IP5 kinase; diphosphoinositol pentakisphosphate kinase; ATP:5-diphospho-1D-myo-inositol-pentakisphosphate phosphotransferase; PP-InsP5 kinase; PPIP5K; PPIP5K1; PPIP5K2; VIP1; VIP2
Class: Transferases > Transferring phosphorous-containing groups > Phosphotransferases with a phosphate group as acceptor

Reactions measured:
- ATP + 5-PP-InsP5 <-> ADP + Bisdiphosphoinositol tetrakisphosphate